Causal activity model. Organism: Mus musculus.

1. activity of Elmod3 [PMID 31628468]
   occurs in: cochlea auditory hair cell [PMID 31628468]
   is causally upstream of or within auditory receptor cell development [PMID 31628468]

2. activity of Elmod3 [PMID 31628468]
   occurs in: organ of Corti [PMID 31628468]
   is causally upstream of or within auditory receptor cell development [PMID 31628468]

3. activity of Elmod3 [PMID 31628468]
   occurs in: cochlear labyrinth [PMID 31628468]
   is causally upstream of or within gene expression [PMID 31628468]

4. activity of Elmod3 [PMID 31628468]
   occurs in: cochlear inner hair cell [PMID 31628468]
   is causally upstream of or within stereocilium maintenance [PMID 31628468]

5. activity of Elmod3 [PMID 31628468]
   occurs in: cochlear outer hair cell [PMID 31628468]
   is causally upstream of or within stereocilium maintenance [PMID 31628468]

6. activity of Elmod3 [PMID 31628468]
   occurs in: cochlear labyrinth [PMID 31628468]
   is causally upstream of or within cytoskeleton organization [PMID 31628468]

7. activity of Elmod3 [PMID 31628468]
   is causally upstream of or within sensory perception of sound [PMID 31628468]

Gene products: Elmod3

Model: Elmod3 mouse PMID:31628468